Curated chemical-gene interactions, Comparative Toxicogenomics Database
Organism: Cavia porcellus

Interactions in context:
- the compound binds to and results in decreased activity of AHR protein (PMID 9176739)
- [the compound binds to and results in decreased activity of AHR protein] which results in decreased susceptibility to Tetrachlorodibenzodioxin (PMID 9176739)

Compound: 4,7-phenanthroline (MeSH C053487)
